2-succinylbenzoate--CoA ligase (menE, b2260, UniProt P37353); also called o-succinylbenzoyl-CoA synthetase, OSB-CoA synthetase

Organism: Escherichia coli K-12 MG1655
EC: 6.2.1.26
General function: Involved in catalytic activity
Specific function: Converts 2-succinylbenzoate (OSB) to 2-succinylbenzoyl- CoA (OSB-CoA)

Pathways
Metabolic pathways (eco01100); Ubiquinone and other terpenoid-quinone biosynthesis (ec00130)

Reactions
2-succinylbenzoate + Coenzyme A + Adenosine triphosphate + 2-Succinylbenzoate => 2-Succinylbenzoyl-CoA + Pyrophosphate + Adenosine monophosphate

Metabolites
2-Succinylbenzoate; 2-Succinylbenzoyl-CoA; Adenosine monophosphate; Adenosine triphosphate; Coenzyme A; Pyrophosphate

Gene Ontology
Function: catalytic activity; CoA-ligase activity; ligase activity; ligase activity, forming carbon-sulfur bonds; o-succinylbenzoate-CoA ligase activity
Process: fat-soluble vitamin metabolic process; menaquinone biosynthetic process; menaquinone metabolic process; metabolic process; small molecule metabolic process; vitamin K metabolic process; vitamin metabolic process

References
PMID 9278503, PMID 16738553, PMID 8626063, PMID 9205837